Organism: Homo sapiens
Category: Metabolic

## Description
Metabolites of Meprednisone are predicted with biotransformer.

## Proteins
Cytochrome P450 3A4 (CYP3A4, P08684)

## Compounds and other labels in the diagram
Liver

## References
PMID 35536252

Pathway: Meprednisone Predicted Metabolism Pathway new (PW176091)